Flow chart of research protocol
Analysis of schizophrenia and hepatocellular carcinoma genetic network with corresponding modularity and pathways: novel insights to the immune system. Kuo-Chuan Huang, et al. BMC Genomics. 2013;14(Suppl 5):S10-S10. PMC3852078, F1

Flow chart of research protocol. By analysis of BA22 microarray data and Roessler liver 2 sample, the significant candidate genes were screened and constructed the PPI network for schizophrenia and cancer. The potential complexes or drugs are discovered by their corresponding pathways. The right part shows the corresponding tools used for analysis of candidate gene resources, PPI networks and pathway databases, the potential pathways and drugs.

Automatic matches of the figure's words to Homo sapiens gene names (unchecked): HYCC1, SPEN, CISD3, DIP, TSC22D3, PIAS2, GRAMD4, NCKIPSD, MTA2
